The RANK/RANKL/OPG Signaling Pathway in osteoporosis process
Baicalin Ameliorates Dexamethasone-Induced Osteoporosis by Regulation of the RANK/RANKL/OPG Signaling Pathway. Ye Zhao, et al. Drug Des Devel Ther. 2020;14:195-206. PMC6970258, F6

Regulation of the RANK/RANKL/OPG Signaling Pathway in osteoporosis process. RANKL recognizes and binds to its receptor RANK on the surface of osteoclast precursors, and then recruits the adapter protein TRAF6, thereby leading to sequential activation of NF-κB, MAPK, c-Fos and NFATc1, which mediate the completion of the osteoclast differentiation process., Mature osteoclast produces TNFSF13b, which stimulates the osteoclast precursor cells to form a circulation.

Text mining of the figure suggests these Homo sapiens genes: TNFSF11, TRAF6, MAPK14, MAPK3, MAPK8, MAPK11, MAPK13, MAPK12, MAPK1, MAPK9, MAPK10, MAK, NFKB1, NFKB2, REL, RELA, RELB, NFATC1, TNFRSF11A, TNFRSF11B
